One subsystem of yeast-GEM, a genome-scale metabolic model of Saccharomyces cerevisiae S288C, version 9.1.1: 33 reactions and 23 genes.

- ATP + L-aspartate => 4-phospho-L-aspartate + ADP in the cytoplasm. aspartate kinase (EC 2.7.2.4), encoded by HOM3. PMID 9315655.
- 4-phospho-L-aspartate + H+ + NADPH => L-aspartate 4-semialdehyde + NADP(+) + phosphate in the cytoplasm. aspartate-semialdehyde dehydrogenase (EC 1.2.1.11), encoded by HOM2. PMID 2570346.
- H+ + L-aspartate 4-semialdehyde + NADH => L-homoserine + NAD in the cytoplasm. homoserine dehydrogenase (NADH) (EC 1.1.1.3), encoded by HOM6. PMID 8500624, 11341914.
- ATP + L-homoserine => ADP + H+ + O-phospho-L-homoserine in the cytoplasm. homoserine kinase (EC 2.7.1.39), encoded by THR1. PMID 8973190.
- H2O + O-phospho-L-homoserine => L-threonine + phosphate in the cytoplasm. threonine synthase (EC 4.2.3.1), encoded by THR4. PMID 8082795.
- L-threonine => 2-oxobutanoate + ammonium in the cytoplasm. L-threonine deaminase (EC 4.3.1.17, 4.3.1.19), encoded by CHA1. PMID 1628804.
- L-threonine => acetaldehyde + L-glycine in the cytoplasm. threonine aldolase (EC 4.1.2.48), encoded by GLY1. PMID 9151955.
- L-serine + THF <=> 5,10-methylenetetrahydrofolate + H2O + L-glycine in the cytoplasm. glycine hydroxymethyltransferase (EC 2.1.2.1), encoded by SHM2. PMID 8852837. alternative MetaNetX ID MNXR124474 (PR #220)
- H+ + L-aspartate 4-semialdehyde + NADPH => L-homoserine + NADP(+) in the cytoplasm. homoserine dehydrogenase (NADP) (EC 1.1.1.3), encoded by HOM6. PMID 8500624.
- L-allothreonine + NADP(+) <=> H+ + L-2-amino-3-oxobutanoate + NADPH in the cytoplasm. L-allo-threonine dehydrogenase (EC 1.1.1.381), encoded by ORA1. PMID 12535615.
- CoA + L-2-amino-3-oxobutanoate => acetyl-CoA + L-glycine in the cytoplasm. glycine C-acetyltransferase, no gene assigned. PMID 3086094.
- H+ + L-2-amino-3-oxobutanoate => aminoacetone + CO2 in the cytoplasm. L-2-amino-3-oxobutanoate decarboxylation (spontaneous), no gene assigned.
- aminoacetone + H2O + oxygen => ammonium + hydrogen peroxide + methylglyoxal in the cytoplasm. Aminoacetone:oxygen oxidoreductase(deaminating)(flavin-containing), no gene assigned. PMID 3086094.
- L-serine + NADP(+) => H+ + L-alpha-formylglycine + NADPH in the cytoplasm. L-serine dehydrogenase (EC 1.1.1.381), encoded by ORA1. PMID 12535615.
- L-serine + THF <=> 5,10-methylenetetrahydrofolate + H2O + L-glycine in the mitochondrion. glycine hydroxymethyltransferase (EC 2.1.2.1), encoded by SHM1. PMID 22672422, 8852837. alternative MetaNetX ID MNXR124474 (PR #220)
- L-glycine + NAD + THF => 5,10-methylenetetrahydrofolate + ammonium + CO2 + NADH in the mitochondrion. glycine cleavage system (EC 1.4.4.2, 1.8.1.4, 2.1.2.10), encoded by GCV3 and GCV1 and LPD1 and GCV2. Only active if glycine is nitrogen source, or under nitrogen restriction Closed in the default model.
- H+ + L-glycine + lipoamide => CO2 + S(8)-aminomethyldihydrolipoamide in the mitochondrion. glycine-cleavage complex (lipoamide) (EC 1.4.4.2, 1.8.1.4, 2.1.2.10), encoded by GCV3 and GCV1 and LPD1 and GCV2.
- S(8)-aminomethyldihydrolipoamide + THF => 5,10-methylenetetrahydrofolate + ammonium + dihydrolipoamide in the mitochondrion. glycine-cleavage system (lipoamide) (EC 1.4.4.2, 1.8.1.4, 2.1.2.10), encoded by GCV3 and GCV1 and LPD1 and GCV2. Only active if glycine is nitrogen source, or under nitrogen restriction Closed in the default model.
- dihydrolipoamide + NAD => H+ + lipoamide + NADH in the mitochondrion. glycine-cleavage complex (lipoamide) (EC 1.2.4.2, 1.4.4.2, 1.8.1.4, 2.1.2.10, 2.3.1.61), encoded by (GCV3 and GCV1 and LPD1 and GCV2) or (KGD2 and LPD1 and KGD1).
- L-glycine + lipoylprotein => CO2 + S(8)-aminomethyldihydrolipoylprotein in the mitochondrion. glycine-cleavage complex (lipoylprotein) (EC 1.4.4.2, 1.8.1.4, 2.1.2.10), encoded by GCV3 and GCV1 and LPD1 and GCV2. model.S(606,395) curated (PR #222)
- H+ + S(8)-aminomethyldihydrolipoylprotein + THF => 5,10-methylenetetrahydrofolate + ammonium + dihydrolipoylprotein in the mitochondrion. glycine-cleavage complex (lipoylprotein) (EC 1.4.4.2, 1.8.1.4, 2.1.2.10), encoded by GCV3 and GCV1 and LPD1 and GCV2. Only active if glycine is nitrogen source, or under nitrogen restriction Closed in the default model.
- dihydrolipoylprotein + NAD => H+ + lipoylprotein + NADH in the mitochondrion. glycine-cleavage complex (lipoylprotein) (EC 1.4.4.2, 1.8.1.4, 2.1.2.10), encoded by GCV3 and GCV1 and LPD1 and GCV2.
- L-allothreonine => acetaldehyde + L-glycine in the cytoplasm. L-allo-threonine aldolase (EC 4.1.2.48), encoded by GLY1. PMID 9151955.
- L-threonine => 2-oxobutanoate + ammonium in the mitochondrion. L-threonine deaminase (EC 4.3.1.19), encoded by ILV1. PMID 3289762.
- 3-phosphonato-D-glycerate(3-) + NAD => 3-phospho-hydroxypyruvate + H+ + NADH in the cytoplasm. phosphoglycerate dehydrogenase (EC 1.1.1.399, 1.1.1.95), encoded by SER3 or SER33. PMID 12525494.
- 3-phospho-hydroxypyruvate + L-glutamate => 2-oxoglutarate + 3-phospho-serine in the cytoplasm. phosphoserine transaminase (EC 2.6.1.52), encoded by SER1. PMID 8017107.
- NAD + 2-hydroxyglutarate <=> 2-oxoglutarate + H+ + NADH in the cytoplasm. phosphoglycerate dehydrogenase (EC 1.1.1.95), encoded by SER33 or SER3. metabolites observed in metabolomics data (PR #156)
- 3-phospho-serine + H2O => L-serine + phosphate in the cytoplasm. phosphoserine phosphatase (L-serine) (EC 3.1.3.3), encoded by SER2. PMID 1326413.
- L-homocysteine + L-serine => H2O + L-cystathionine in the cytoplasm. cystathionine beta-synthase (EC 4.2.1.22), encoded by CYS4. PMID 10766767.
- L-serine => ammonium + pyruvate in the cytoplasm. L-serine deaminase (EC 4.3.1.17, 4.3.1.19), encoded by CHA1. PMID 2194168.
- H2O + O-phospho-L-threonine => L-threonine + phosphate in the cytoplasm. acid phosphatase / phosphotransferase (EC 3.1.3.-), no gene assigned. added after the Biolog update (PR #149); rhea:30579;O-phospho-L-threonine_P Source
- H2O + O-phosphonatooxy-D-serine(2-) <=> phosphate + D-Serine in the cytoplasm. D-O-Phosphoserine phosphohydrolase (EC 3.1.3.3), no gene assigned. added after the Biolog update (PR #149); rhea:24873;O-phosphonatooxy-D-serine(2-)_P Source
- D-Serine => ammonium + pyruvate in the cytoplasm. D-serine ammonia-lyase (EC 4.3.1.18), encoded by DSD1. added after new annotation (PR #142) | rxnDirection curated (PR #227)

Genes: HOM3, HOM2, CYS4, GCV3, GCV1, LPD1, GCV2, SHM2, SHM1, KGD2, KGD1, HOM6, THR1, GLY1, ORA1, CHA1, ILV1, SER3, SER33, SER2, SER1, THR4, DSD1

Subsystem: Glycine, serine and threonine metabolism